ipriflavone
Mus musculus, Comparative Toxicogenomics Database, MeSH C018986

Interactions in context:
- ipriflavone inhibits the reaction [SHH protein results in increased expression of GLI1 mRNA] (PMID 20434536)

Effects on cell and tissue processes:
- ipriflavone promotes the reaction [[Ascorbic Acid co-treated with beta-glycerophosphoric acid] results in increased bone mineralization], in Osteoblasts, Cell Line (PMID 12496288)
- ipriflavone results in decreased positive regulation of smoothened signaling pathway, in Fibroblasts, Cell Line (PMID 20434536)
